Kinetic measurements of one enzymatic reaction
Rattus norvegicus: ornithine aminotransferase (EC 2.6.1.13), Oat (P04182). Source: Purification and Properties of Rat Liver Ornithine delta-Transaminase (PMID 14284729).
  forward direction; tissue liver; rate law Michaelis-Menten; pH 7.1, 37 °C; concentration(Glyoxylate) 0 to 0.00375 M, concentration(unknown compound) 0.08 mg/ml, concentration(L-Ornithine) 0.035 M, Vmax 8.028e-06 mol s^-1 g^-1, Km(Glyoxylate) 0.0067 M
  forward direction; tissue liver; rate law Michaelis-Menten; pH 7.1, 37 °C; concentration(unknown compound) 0.06 mg/ml, Km(L-Ornithine) 0.0029 M, concentration(Glyoxylate) 0.03 M, Vmax 8.028e-06 mol s^-1 g^-1, concentration(L-Ornithine) 0 to 0.035 M

Reaction: L-Ornithine + Glyoxylate <-> Glycine + 3,4-Dihydro-2H-Pyrrole-2-carboxylate (SABIO-RK)